Reaction: N-acetyl-D-glucosamine (MNXM1105935) + [Protein]-L-serine (MNXM728744) = [Protein]-3-O-(N-acetyl-D-glucosaminyl)-L-serine (MNXM727789) + H2O (WATER)
Mass and charge balanced.

The same reaction in each source database:
- ModelSEED: H2O + [Protein]-3-O-(N-acetyl-D-glucosaminyl)-L-serine = N-Acetyl-D-glucosamine + [Protein]-L-serine

Names: [protein]-3-O-(N-acetyl-D-glucosaminyl)-L-serine N-acetylglucosaminyl hydrolase; R09672; protein O-GlcNAcase
EC numbers: 3.2.1.169 (protein O-GlcNAcase)
Source identifiers: ModelSEED rxn16515
MetaNetX MNXR173794
